A KEGG ortholog group

This ortholog is transmembrane protein 47.
KEGG ortholog K28848
Symbol: TMEM47, TM4SF10

Genes in model organisms
Homo sapiens (human): TMEM47
Drosophila melanogaster (fruit fly): CG45049
Rattus norvegicus (rat): Tmem47
